Possible Homo sapiens genes, matched automatically to the figure's text: KRAS, CDH1, USP7, ACSL3, YAP1, ARF6, SLC7A11, PLTP, ACSL4, NPC1L1, GPX4, BAP1, GOT1, KEAP1, MROS, MCU, SMAD4, CD36, NCOA4, FSTL1

Caption: A The tumor suppressive role of ferroptosis. (1) Oncogenic KRAS reprograms lipid homeostasis by upregulating ACSL3, promotes GPX4 activity and glutathione synthesis by activating the antioxidant system and downregulating ACSL4 and SCD1. HSP90, GOT1 and MCU activate the Keap1-Nrf2 pathway. Irbesartan and intercellular interactions mediated by E-cadherin suppress ferroptosis via the Hippo pathway. Inhibitors of the KRAS, Keap1-Nrf2 and Hippo pathways trigger ferroptosis. (2) P53 suppresses NADPH production; decreases SLC7A11 expression by reducing H2Bub1; and regulates NPC1L1, EPLIN, CEL and PLTP to increase ferroptosis sensitivity. SAMD4 downregulates GPX4, and BAP1 reduces SLC7A11 expression by decreasing H2Aub occupancy to increase ferroptosis. B The oncogenic role of ferroptosis. DAMPs) or KRASG12D proteins released from ferroptotic cells are internalized by macrophages, promoting M2 polarization. TF-[Fe3+]2 and FSTL1 from CAFs induce ferroptosis in NK cells. Ferroptosis of B cells, CD8 + T cells, dendritic cells and other APCs promotes tumorigenesis. SMAD4 mothers against decapentaplegic homolog 4, BAP1 ubiquitin carboxyl-terminal hydrolase BAP1, H2Aub histone H2A ubiquitination, p53 cellular tumor antigen p53, USP7 ubiquitin carboxyl-terminal hydrolase 7, CEL bile salt-activated lipase, NPC1L1 NPC1-like intracellular cholesterol transporter 1, PLTP phospholipid transfer protein, EPLIN epithelial protein lost in neoplasm, ARF6 ADP-ribosylation factor 6, YAP1 transcriptional coactivator YAP1, GOT1 glutamic-oxaloacetic transaminase 1, Nrf2 nuclear factor erythroid 2-related factor 2, MCU calcium uniporter protein, mitochondrial, mROS mitochondrial reactive oxygen species, Keap1 Kelch-like ECH-associated protein 1, HSP90 heat shock protein 90 homolog, DAMP damage-associated molecular pattern, CAFs cancer-associated fibroblasts, FSTL1 Follistatin-related protein 1, NK cells natural killer cells, NCOA4 nuclear receptor coactivator 4, LIP labile iron pool, CD36 cluster of differentiation 36. This figure was created with BioRender.com
Paper: Navigating the complexities of ferroptosis in pancreatic ductal adenocarcinoma: roles, mechanisms and potential applications. Yurao Xiao, et al. Cell Death Discov. 2026;12(NA). PMC13003123, F3
Pathway figure: Dual roles of ferroptosis in PDAC
